Glycan: (GlcA)2 (GlcN)1 (GlcNAc)1 (LIdoA)1 (S)3
KEGG glycan G13035

## Properties
* Mass: 1150.9
* Composition: (GlcA)2 (GlcN)1 (GlcNAc)1 (LIdoA)1 (S)3

## Pathways
* Glycosaminoglycan degradation (map00531)
* Metabolic pathways (map01100)

## Modules
* Heparan sulfate degradation (M00078)
